YKT6 (SGD:S000001679)
GO-CAM causal activity model. Organism: Saccharomyces cerevisiae S288C.

Annotated activities:
- YKT6 has SNAP receptor activity [PMID 11959998]
- YKT6 acts in vacuole fusion, non-autophagic [PMID 10385523]
- YKT6 acts in intra-Golgi vesicle-mediated transport [PMID 10591633]
- YKT6 acts in endoplasmic reticulum to Golgi vesicle-mediated transport [PMID 9211930]
- YKT6 acts in vesicle fusion [PMID 11959998]
- YKT6 has palmitoyltransferase activity [PMID 14685280]
Other statements:
- YKT6 (located in Golgi apparatus) [PMID 18541004]
- YKT6 (located in cis-Golgi network membrane) [PMID 40049413]
- YKT6 (located in cytosol) [PMID 26928762]
- YKT6 (located in endoplasmic reticulum membrane) [PMID 40049413]
- YKT6 (located in endosome) [PMID 18541004]
- YKT6 (located in fungal-type vacuole membrane) [PMID 40049413]
- YKT6 (located in fungal-type vacuole) [PMID 15723044]
- YKT6 (located in membrane) [PMID 9211930]
- YKT6 (located in mitochondrion) [PMID 24769239]
- YKT6 (part of SNARE complex) [PMID 11959998]